Relations of Homo sapiens UACA in Comparative Toxicogenomics Database, through Pathway Commons
Pathway Commons computed the links between genes from records about chemicals. Many just mean that two genes share a chemical or a treatment in the cited papers.

UACA has its expression controlled by NOG [PMID 27188386].
UACA has its state changed by AQP7 [PMID 11972053, 32406909]; AQP9 [PMID 11972053, 19341753, 32406909]; AS3MT [PMID 28537708, 32406909]; CTSL [PMID 23968587, 32406909]; GSTO1 [PMID 16930657, 32406909]; PNP [PMID 12928150, 19248796, 32406909]; SLCO1B1 [PMID 16479312, 32406909].
UACA is affected by (-)-epigallocatechin 3-gallate [PMID 22079256]; 2-palmitoylglycerol [PMID 37199045]; CGP 52608 [PMID 28238834]; Lactic Acid [PMID 30851411]; Resveratrol [PMID 19167446]; acrolein [PMID 32699268]; acrylamide [PMID 28959563, 32763439]; all-trans-retinoic acid [PMID 33167477]; alpha-pinene [PMID 32699268]; arsenite(3-) [PMID 32406909]; bisphenol A [PMID 22576693, 30816183, 31601247, 32528016, 34947998]; caffeine [PMID 35688186]; chromium(6+) [PMID 30690063]; cisplatin [PMID 19561079, 27392435]; copper(II) sulfate [PMID 19549813]; cyclosporin A [PMID 27989131]; dicrotophos [PMID 28302478]; dimethylarsinous acid [PMID 23487506]; dorsomorphin [PMID 27188386]; doxorubicin [PMID 29803840]; entinostat [PMID 26272509, 27188386]; methylmercury chloride [PMID 28001369]; naphthoquinone [PMID 23811387]; nickel atom [PMID 24768652, 25583101]; ozone [PMID 32699268].
UACA is affected by paracetamol [PMID 22230336]; perfluorooctane-1-sulfonic acid [PMID 27153767]; potassium chromate [PMID 22079256, 22714537]; sunitinib [PMID 31533062]; trichostatin A [PMID 24935251]; tris(2-butoxyethyl) phosphate [PMID 29024780]; valproic acid [PMID 29154799]; volatile organic compound [PMID 32699268]; vorinostat [PMID 27188386].
UACA is in a complex with G3BP1; RORA.